DUMP biosynthesis in Chloroflexus aggregans (strain MD-66 / DSM 9485)

Class: Pyrimidine metabolism

Sub-pathway: dUMP from dCTP (dUTP route)
Step 1 of 2: dCTP deaminase, gene dcd (Cagg_2446), UniProt B8G3E6, EC 3.5.4.13
  dCTP + H2O + H(+) = dUTP + NH4(+) [RHEA:22680]
  Evidence for the pathway: by sequence model
